One subsystem of Curated model of A. baumannii ATCC 19606 (BioModels MODEL2406250008), a genome-scale metabolic model of Acinetobacter baumannii ATCC 19606 = CIP 70.34 = JCM 6841: 1 reaction.

1. Benzoate:proton symporter
   External Benzoate [extracellular] + External H+ [extracellular] => Benzoate [cytoplasm] + H+ [cytoplasm]

Subsystem: BZ transport